Reaction: 3,3'-bipyridine-2,2',5,5',6,6'-hexol:NAD+ 11-oxidoreductase
KEGG reaction R10131

[Equation]
3,3'-Bipyridine-2,2',5,5',6,6'-hexol + NAD+ <=> Blue pigment + NADH + H+

[Compounds]
* NAD+ (C00003, C21H28N7O14P2)
* NADH (C00004, C21H29N7O14P2)
* H+ (C00080, H)
* Blue pigment (C16152, C10H6N2O6)
* 3,3'-Bipyridine-2,2',5,5',6,6'-hexol (C20381, C10H8N2O6)

[Substrate-product pairs]
* NAD+ / NADH (RC00001)
* Blue pigment / 3,3'-Bipyridine-2,2',5,5',6,6'-hexol (RC03053)

[Pathways]
* Nicotinate and nicotinamide metabolism (map00760)
* Microbial metabolism in diverse environments (map01120)

[Enzymes]
* nicotine blue oxidoreductase (EC 1.1.1.328)

[Orthologs]
* nicotine blue oxidoreductase (nboR, K19190)

[Cross-references]
* RHEA: 34026
